GDI2 (Homo sapiens): relations recorded in PhosphoSitePlus

GDI2 has its phosphorylation controlled by PAK1 [PMID 24275569, 33914026].